Reactions and enzymes of one metabolic pathway
- no enzyme assigned: rhodopsin + hnu = metarhodopsin II
   note: Upon absorption of a photon, rhodopsin goes through several conformational changes. These stages are named bathorhodopsin, lumirhodopsin, metarhodopsin I and metarhodopsin II. The bound 11-cis cofactor is modified to an all-trans isomer.; natural substrates, generic
   ids: MetaCyc RXN-12552
- no enzyme assigned: retinochrome + hnu = metaretinochrome
   note: natural substrates, generic
   ids: MetaCyc RXN-13349
- no enzyme assigned: 11-cis-retinal-[retinal-binding protein] + metarhodopsin II = rhodopsin + all-trans-retinal-[retinal-binding protein]
   note: natural substrates, protein
   ids: MetaCyc RXN-13351,RXN-13352
- no enzyme assigned: metaretinochrome + all-trans-retinal-[retinal-binding protein] = 11-cis-retinal-[retinal-binding protein] + retinochrome
   note: natural substrates, protein
   ids: MetaCyc RXN-13350,RXN-13353
Gene names in square brackets are Swiss-Prot proteins with that EC number.

Pathway: the visual cycle II (molluscs) (MetaCyc pathway; reactions matched in BKMS-react)